A schematic representation of the possible mechanism of Keap1-Nrf2/ARE signaling pathway involved in H2O2-induced transformation of HepG2 cells
Agrimonolide and Desmethylagrimonolide Induced HO-1 Expression in HepG2 Cells through Nrf2-Transduction and p38 Inactivation. Lei Chen, et al. Front Pharmacol. 2016;7:513. PMC5223292, F7
